MNXR159781: Non-growth associated maintenance: PSII D1 protein repair

Reaction: PSII D1 protein [side 1] + 720 GDP [side 2] + 360 ADP [side 2] + 1080 phosphate [side 2] = Damaged PSII D1 protein [side 1] + 720 GTP [side 2] + 360 ATP [side 2] + 1080 H2O [side 2]
Not balanced or not checked. Transport between compartments.

The same reaction in each source database:
- BiGG NGAM_D1um (Non-growth associated maintenance: PSII D1 protein repair): 360 ADP C10H12N5O10P2 [cytosol] + 720 GDP C10H12N5O11P2 [cytosol] + 1080 H+ [cytosol] + 1080 Phosphate [cytosol] + PSII D1 protein [um] = 360 ATP C10H12N5O13P3 [cytosol] + 720 GTP C10H12N5O14P3 [cytosol] + 1080 H2O H2O [cytosol] + Damaged PSII D1 protein [um]
